Pathway figure: Model for the fate decision of XY PGCs regulated by stage-specific FGF9 levels
Paper: Dose-dependent functions of fibroblast growth factor 9 regulate the fate of murine XY primordial germ cells. Ferhat Ulu, et al. Biol Reprod. 2017 Jan;96(1):122-133. PMC5803787, F7
Possible Homo sapiens genes, matched automatically to the figure's text: FGF9, NANOS2, STRA8

Caption: Model for the fate decision of XY PGCs regulated by stage-specific FGF9 levels. Before sex differentiation at 11.5 dpc, FGF9 expression is upregulated in undifferentiated Sertoli cells. At 12.5-14.5 dpc, FGF9 levels are gradually decreased while testis differentiation progresses. The stage-specific expression of FGF9 in XY gonads regulates the different signaling transduction pathways in XY PGCs. High FGF9 stimulates the ERK1/2 signaling pathway to promote unknown genes and suppress Nanos2 expression, resulting in PGC proliferation. In contrast, low FGF9 enhances the p38 signaling pathway to induce Nanos2 expression for PGC male differentiation.
